MNXR112738: R09307

Reaction: (S)-Chiral alcohol = (S)-Hemiketal
Mass and charge balanced.
Compounds:
- (S)-Chiral alcohol (MNXM6562; chebi:81700), C16H16O6, charge 0, SMILES CC(=O)C1=C(C[C@H](O)CC(=O)O)CC2=CC=CC(O)=C2C1=O
- (S)-Hemiketal (MNXM6689; chebi:81702), C16H16O6, charge 0, SMILES CC1(O)O[C@H](CC(=O)O)CC2=C1C(=O)C1=C(O)C=CC=C1C2
EC numbers: 5.5.1

The same reaction in each source database:
- KEGG R09307: (S)-Chiral alcohol <=> (S)-Hemiketal
- MetaCyc RXN1A0-6312: (S)-4-(3'-acetyl-5'-hydroxy-4'-oxo-1',4'-dihydronapthalen-2'-yl)-3-hydroxybutanoate => 2-((1R,3S),-1',9'-dihydroxy-1'-methyl-10'-oxo-3',4',5',10'-tetrahydro-1H-benzo[g]isochromen-3'-yl)acetate
- ModelSEED rxn16156 (R09307): (S)-Chiral alcohol = (S)-Hemiketal
